MNXR152431: malonyl-CoA:flavonol-3-O-beta-D-glucoside 6''-O-malonyltransferase

Reaction: malonyl-CoA (MNXM1106093) + quercetin 3-O-beta-D-glucoside (MNXM731494) = quercetin 3-O-(6-O-malonyl-beta-D-glucoside) (MNXM1366997) + CoA (MNXM727276)
Mass and charge balanced.
Compounds:
- malonyl-CoA (MNXM1106093; chebi:57384), C24H33N7O19P3S, charge -5, SMILES CC(C)(COP(=O)([O-])OP(=O)([O-])OC[C@H]1O[C@@H](N2C=NC3=C2N=CN=C3N)[C@H](O)[C@@H]1OP(=O)([O-])[O-])[C@@H](O)C(=O)NCCC(=O)NCCSC(=O)CC(=O)[O-]
- quercetin 3-O-beta-D-glucoside (MNXM731494; chebi:144437), C21H19O12, charge -1, SMILES O=C1C(O[C@@H]2O[C@H](CO)[C@@H](O)[C@H](O)[C@H]2O)=C(C2=CC(O)=C(O)C=C2)OC2=C1C(O)=CC([O-])=C2
- quercetin 3-O-(6-O-malonyl-beta-D-glucoside) (MNXM1366997; chebi:169948), C24H20O15, charge -2, SMILES O=C([O-])CC(=O)OC[C@H]1O[C@@H](OC2=C(C3=CC=C(O)C(O)=C3)OC3=C(C2=O)C(O)=CC([O-])=C3)[C@H](O)[C@@H](O)[C@@H]1O
- CoA (MNXM727276; chebi:57287), C21H32N7O16P3S, charge -4, SMILES CC(C)(COP(=O)([O-])OP(=O)([O-])OC[C@H]1O[C@@H](N2C=NC3=C2N=CN=C3N)[C@H](O)[C@@H]1OP(=O)([O-])[O-])[C@@H](O)C(=O)NCCC(=O)NCCS
EC numbers: 2.3.1.116 (flavonol-3-O-beta-glucoside O-malonyltransferase)

The same reaction in each source database:
- KEGG R06797 (malonyl-CoA:flavonol-3-O-beta-D-glucoside 6''-O-malonyltransferase): Isoquercitrin + Malonyl-CoA <=> Quercetin 3-O-(6-O-malonyl-beta-D-glucoside) + CoA
- Rhea 67340: quercetin 3-O-beta-D-glucoside + malonyl-CoA = quercetin 3-O-(6-O-malonyl-beta-D-glucoside) + CoA
